Organism: Homo sapiens
EC: 3.4.11.9
Location: Cytoplasm
General function: Involved in hydrolase activity
Specific function: Contributes to the degradation of bradykinin. Catalyzes the removal of a penultimate prolyl residue from the N-termini of peptides, such as Arg-Pro-Pro
Domains: Peptidase_M24 (PF00557), Creatinase_N (PF01321)

Associated metabolites
Manganese; Cobalt; Prolyl; Tripeptide

Gene Ontology
Function: metalloexopeptidase activity; metallopeptidase activity; peptidase activity, acting on l-amino acid peptides; peptidase activity; catalytic activity; hydrolase activity
Process: proteolysis; metabolic process; protein metabolic process; cellular process; macromolecule metabolic process

References
PMID 15489334, PMID 19608861, PMID 15164054, PMID 17974005, PMID 12665801, PMID 9465902, PMID 10871044, PMID 11106490, PMID 18515364

Protein: Xaa-Pro aminopeptidase 1 (gene XPNPEP1, UniProt Q9NQW7, HMDBP08856, locus 10q25.3); also called Aminoacylproline aminopeptidase, Cytosolic aminopeptidase P, Soluble aminopeptidase P, X-Pro aminopeptidase 1, X-prolyl aminopeptidase 1, soluble, sAmp